Relations of Homo sapiens AGMAT in Recon X, through Pathway Commons
The pairs below are inferred automatically from reactions and complexes. Any citations are for those, not for the pair itself.

AGMAT catalyses a step that follows the step catalysed by AZIN2 [PMID 11804860, 11914032, 14738999, 14752610, 15028567, 15465778].
AGMAT catalyses a step that precedes the step catalysed by AQP9 [PMID 9733774, 11804860, 11914032, 12096044, 15028567, 15465778 and 1 more].
AGMAT controls consumption of agmatinium(2+) [PMID 11804860, 11914032, 15028567, 15465778].
AGMAT controls production of 1,4-butanediammonium [PMID 11804860, 11914032, 15028567, 15465778]; urea [PMID 11804860, 11914032, 15028567, 15465778].